RPS3A: innate immunity interactions
Curated in InnateDB. Organism: Homo sapiens.

- RNF2 interacts with RPS3A (physical association). anti bait coimmunoprecipitation, epithelial cell, prostate gland, PMID 24457600; affinity chromatography technology, PMID 24457600
- ZNF22 interacts with RPS3A (physical association). anti tag coimmunoprecipitation, epithelial cell, embryonic kidney cell line, PMID 26186194
- ZNF317 interacts with RPS3A (physical association). anti tag coimmunoprecipitation, epithelial cell, embryonic kidney cell line, PMID 26186194